FMNH2 (cpd01270) in ModelSEED biochemistry

formula C17H21N4O9P, charge -2, mass 457.0; SMILES Cc1cc2c(cc1C)N(C[C@H](O)[C@H](O)[C@H](O)COP(=O)([O-])[O-])c1[nH]c(=O)[nH]c(=O)c1N2; InChIKey YTNIXZGTHTVJBW-SCRDCRAPSA-L

Synonyms: 1,5-dihydroriboflavin 5'-phosphate; 1-deoxy-1-(7,8-dimethyl-2,4-dioxo-1,3,4,5-tetrahydrobenzo[g]pteridin-10(2H)-yl)-5-O-phosphonato-D-ribitol; FMNH2 dianion; Reduced FMN; ReducedFMN; reduced FMN; reduced FMN dianion; reduced FMN(2-)

KEGG C01847; MetaCyc FMNH2; ChEBI 57618; BiGG fmnh2

Formed in:
- FMN + (S)-4-Hydroxymandelate <=> FMNH2 + 4-Hydroxybenzoylformate (rxn04482)
- FMN + (S)-Mandelate <=> FMNH2 + Benzoylformate (rxn07479, EC 1.1.99.31)
- CoA + Pyruvate + FMN + H+ <=> CO2 + Acetyl-CoA + FMNH2 (rxn10951, EC 1.2.7.1)
- FMN + 2-amino-2-deoxyisochorismic acid => H+ + FMNH2 + 3-(1-Carboxyvinyloxy)anthranilate (rxn16403, EC 1.3.99.24)
- NADH + O2 + FMN + actinorhodin intermediate => NAD + FMNH2 + Actinorhodin (rxn26497)
- FMN + an L-cysteinyl-[PCP2 domain within HctE NRPS] + 2-[(7,7-dichloro-3-hydroxy-2-methyloctanoyl)oxy]-3-hydroxy-3-methylbutanoyl-[PCP1 domain within HctE NRPS] <=> H2O + H+ + FMNH2 + a holo PCP1 domain within [HctE NRPS] + hectochlorin intermediate-[HctE NRPS] (rxn57640)
Consumed in:
- FMNH2 + 2 Cob(I)yrinate diamide => FMN + 3 H+ + 2 Cob(II)yrinate diamide (rxn03533, EC 1.16.8.1)
- NAD + FMNH2 <=> NADH + FMN + H+ (rxn03974, EC 1.5.1.-, 1.5.1.29)
- NADP + FMNH2 <=> NADPH + FMN + H+ (rxn03975, EC 1.5.1.-, 1.5.1.29)
- O2 + Taurine + FMNH2 => H2O + FMN + Sulfite + Aminoacetaldehyde (rxn05737, EC 1.14.14.5)
- O2 + FMNH2 + RCHO <=> H2O + Carboxylic acid + FMN + hn (rxn06408, EC 1.14.14.3)
- O2 + FMNH2 + Alkanesulfonate <=> H2O + FMN + Sulfite + RCHO (rxn07204, EC 1.14.14.5)
- FMNH2 + 2 Aerobactin <=> FMN + 2 H+ + 2 Fe+2 + 2 aerobactin minus Fe3 (rxn08146)
- FMNH2 + 2 coprogen => FMN + 2 H+ + 2 Fe+2 + 2 coprogen unloaded (no Fe(III)) (rxn08248)
- O2 + FMNH2 + Isethionate => H2O + FMN + Sulfite + Glycolaldehyde (rxn08467, EC 1.14.14.5)
- O2 + FMNH2 + methanesulfonate => H2O + FMN + Formaldehyde + Sulfite (rxn08468, EC 1.14.14.34)
- O2 + FMNH2 + ethanesulfonate => H2O + FMN + Acetaldehyde + Sulfite (rxn08469)
- O2 + FMNH2 + butanesulfonate => H2O + FMN + Sulfite + Butanal (rxn08470, EC 1.14.14.5)
- O2 + FMNH2 + Sulfoacetate => H2O + Glyoxalate + FMN + Sulfite (rxn08471)
- FMNH2 + 2 Fe(III)hydroxamate <=> FMN + 2 H+ + 2 Fe+2 + 2 Fe(III)hydoxamate, unloaded (rxn08486)
- 4 H+ + FMNH2 + 2 Ferrichrome => FMN + 2 Fe+2 + 2 Ferrichrome minus Fe(III) (rxn08496)
- FMNH2 + 2 Fe-enterochlin => FMN + 2 H+ + 2 Enterobactin + 2 Fe+2 (rxn08504)
- 4 H+ + FMNH2 + 2 Ferroxamine <=> FMN + 2 Fe+2 + 2 ferroxamine minus Fe(3) (rxn08512)
- O2 + FMNH2 + hexanesulfonate => H2O + FMN + Sulfite + hexanal (rxn10067)
- 5-10-Methylenetetrahydrofolate + dUMP + FMNH2 => FMN + Tetrahydrofolate + dTMP (rxn11007, EC 2.1.1.45)
- O2 + FMNH2 + sulfonate <=> H2O + FMN + Sulfite (rxn11183)
- FMNH2 + 2 Cob(II)yrinate diamide => FMN + 3 H+ + 2 Cob(I)yrinate diamide (rxn11650, EC 1.16.8.1)
- O2 + 1-Octanal + FMNH2 => H2O + FMN + H+ + octanoate (rxn12232)
- O2 + FMNH2 + pentanesulfonate => H2O + FMN + Sulfite + pentanal (rxn12779)
- O2 + H+ + FMNH2 + Ethylnitronate => H2O + FMN + Acetaldehyde + Nitrite (rxn14250, EC 1.13.12.16)
- O2 + FMNH2 + gamma-L-Glutamyl-4-aminobutyryl-ACP <=> H2O + FMN + gamma-L-Glutamyl-4-amino-2-hydroxybutyryl-ACP (rxn15862, EC 1.14.14.-, 1.14.14.13)
- O2 + FMNH2 => H2O + D-Erythrose4-phosphate + Dimethylbenzimidazole (rxn15951, EC 1.13.11.79, 1.14.99.40)
- O2 + FMNH2 + Dihydrokalafungin dihydroquinone form => H2O + FMN + DHK-OH (rxn16162, EC 1.14.14.-)
- O2 + FMNH2 + 5-Deoxodihydrokalafungin => H2O + FMN + 2 H+ + Dihydrokalafungin (rxn16163, EC 1.14.14.-)
- O2 + FMNH2 + Triglycollamic acid => H2O + Glyoxalate + FMN + Iminodiacetate (rxn16639, EC 1.14.14.10)
- O2 + FMNH2 + 3-Hydroxy-9,10-secoandrosta-1,3,5(10)-triene-9,17-dione => H2O + FMN + 3,4-Dihydroxy-9,10-secoandrosta-1,3,5(10)-triene-9,17-dione (rxn16660, EC 1.14.14.12)
- O2 + Uracil + FMNH2 => FMN + (Z)-3-Ureidoacrylate peracid (rxn16776, EC 1.14.99.46)
- O2 + Thymine + FMNH2 => FMN + (Z)-2-Methylureidoacrylate peracid (rxn16777, EC 1.14.99.46)
- O2 + FMNH2 + Aldehydes <=> H2O + FMN + hn + Carboxylates (rxn19132, EC 1.14.14.3)
- FMNH2 + NAD-P-OR-NOP <=> FMN + H+ + NADH-P-OR-NOP (rxn19711, EC 1.5.1.39)
- O2 + FMNH2 + 4-gamma-glutamylamino-butanoyl-BtrI <=> H2O + FMN + 2-H-4-G-glutamylamino-butanoyl-BtrI (rxn23476, EC 1.14.14.-, 1.14.14.13)
- NADH + O2 + H+ + FMNH2 <=> NAD + D-Erythrose4-phosphate + Dimethylbenzimidazole + UNKNOWN (rxn25134, EC 1.14.99.40)
- O2 + FMNH2 + Dimethyl sulfone => FMN + Formaldehyde + 3 H+ + methanesulfonate (rxn25828)
- O2 + FMNH2 + Alkanesulfonates <=> H2O + FMN + Sulfite + Aldehydes (rxn26030, EC 1.14.14.5)
- 2 O2 + 2 FMNH2 + Dimethyl sulfone => 2 H2O + 2 FMN + Formaldehyde + H+ + methanesulfonate (rxn40080)
- O2 + FMNH2 + Long-chain aldehyde <=> H2O + FMN + Higher fatty acid + hn (rxn40320)
- O2 + FMNH2 + 3,6-diketocamphane => H2O + FMN + 5-Oxo-1,2-campholide (rxn40971, EC 1.14.14.155)
- O2 + FMNH2 => H+ + D-Erythrose4-phosphate + Dimethylbenzimidazole + dialurate (rxn41287, EC 1.13.11.79)
- O2 + FMNH2 + ethylenediaminetriacetate => H2O + Glyoxalate + FMN + ethylenediamine-N,N'-diacetate (rxn41505)
- O2 + FMNH2 + Dibenzothiophene => H2O + FMN + DBTO (rxn41663)
- O2 + 2 FMNH2 + DBTO2 => H2O + 2 FMN + H+ + 2'-Hydroxybiphenyl-2-sulfinate (rxn42153, EC 1.14.14.22)
- O2 + FMNH2 + Isobutylamine => H2O + FMN + H+ + N-(2-methylpropyl)hydroxylamine (rxn42537)
- O2 + FMNH2 + 2,5-Diketocamphane => H2O + FMN + 5-Oxo-1,2-campholide (rxn43043, EC 1.14.14.108)
- O2 + FMNH2 + 5-Deoxodihydrokalafungin => H2O + FMN + Dihydrokalafungin dihydroquinone form (rxn43719)
- O2 + EDTA + FMNH2 => H2O + Glyoxalate + FMN + H+ + ethylenediaminetriacetate (rxn43806)
- O2 + FMNH2 + 5-hydroxyadamantan-2-one => H2O + FMN + 1-hydroxy-4-oxahomoadamantan-5-one (rxn44481)
- O2 + FMNH2 + 2-adamantanone => H2O + FMN + 4-oxahomoadamantan-5-one (rxn44711)
- O2 + FMNH2 + Medermycin => H2O + FMN + mederrhodin A (rxn44791)
- O2 + FMNH2 + Dimethyl sulfone => H2O + FMN + Formaldehyde + H+ + methanesulfinate (rxn45564, EC 1.14.14.35)
- 2 O2 + EDTA + 2 FMNH2 => 2 H2O + 2 Glyoxalate + 2 FMN + H+ + ethylenediamine-N,N'-diacetate (rxn45580, EC 1.14.14.33)
- O2 + FMNH2 + MOPS => H2O + FMN + Sulfite + 3-(N-morpholino)propanal (rxn45854)
- O2 + FMNH2 + Long-Chain-Aldehydes <=> H2O + FMN + H+ + hn + Long-Chain-Fatty-Acids (rxn46291, EC 1.14.14.3)
- O2 + FMNH2 + methanesulfinate => H2O + FMN + methanesulfonate (rxn46387)
- FMNH2 + DMAP <=> Phosphate + 3,3,4,5-tetramethyl-7-[(2S,3S,4R)-2,3,4-trihydroxy-5-(phosphonatooxy)pentyl]-2,3-dihydro-1H,7H-naphtho[1,8-fg]pteridine-9,11(8H,10H)-dione (rxn46694, EC 2.5.1.129)
- 2 O2 + 2 FMNH2 + Dibenzothiophene => 2 H2O + 2 FMN + DBTO2 (rxn46929, EC 1.14.14.21)
- O2 + FMNH2 + DBTO => H2O + FMN + DBTO2 (rxn48049)
- O2 + FMNH2 + Long-Chain-Alkanes <=> H2O + FMN + Long-chain-alcohols (rxn48419, EC 1.14.14.28)
- 16 H2O + 16 ATP + N2 + 4 FMNH2 => 16 ADP + 16 Phosphate + 2 NH3 + 4 FMN + 14 H+ + H2 (rxn48581)
- NADH + O2 + FMNH2 + DBTO2 => H2O + NAD + FMN + 2'-Hydroxybiphenyl-2-sulfinate (rxn48745)
- O2 + Gynesine + FMNH2 => FMN + (Z)-2-((N-methylformamido)methylene)-5-hydroxybutanolactone (rxn49117)
- O2 + FMNH2 + RCHO <=> H2O + Carboxylic acid + FMN + 2 H+ + Sulfur-Acceptors (rxn49124)
- O2 + FMNH2 + Alkanesulfonate <=> H2O + FMN + Sulfite + an_aldehyde (rxn49525)
- FMNH2 + 2 Cob(II)yrinate diamide => FMN + 3 H+ + 2 cob(I)yrinate a,c diamide (rxn49612)
- O2 + Nitroethane + FMNH2 => H2O + FMN + Acetaldehyde + Nitrite (rxn49774)
- O2 + FMNH2 => H+ + D-Erythrose4-phosphate + Dimethylbenzimidazole + 5,6-dihydroxyuracil (rxn49788)
- NADH + O2 + Uracil + FMNH2 => H2O + NAD + FMN + Ureidoacrylate (rxn50011)
- NADH + O2 + Thymine + FMNH2 => H2O + NAD + FMN + (Z)-2-methylureidoacrylate (rxn50013)
- O2 + FMNH2 + 3-hydroxy-9,10-secoandrosta-1,3,5(10)-triene-9,17-dione => H2O + FMN + 3,4-Dihydroxy-9,10-secoandrosta-1,3,5(10)-triene-9,17-dione (rxn50025)
- FMNH2 + DMAP <=> Phosphate + prenyl-FMNH2 (rxn50716)
- O2 + FMNH2 + 3,17-dihydroxy-9,10-secoandrost-1,3,5(10)-triene-9-one => H2O + FMN + 3,4,17-trihydroxy-9,10-secoandrost-1,3,5(10)-triene-9-one (rxn52195)
- O2 + H+ + FMNH2 + RH <=> H2O + FMN + Alcohol (rxn52741)
- O2 + FMNH2 + 4-(gamma-L-glutamylamino)butanoy-[BtrI ACP] <=> H2O + FMN + H+ + 4-(gamma-L-glutamylamino)-(2S)-2-hydroxybutanoyl-[BtrI ACP] (rxn53606)
- O2 + 4-Hydroxyphenylacetate + FMNH2 => H2O + FMN + Homoprotocatechuate (rxn54751)
- FMNH2 + dehydro coenzyme F420-0 => FMN + Coenzyme F420-0 (rxn54859)
- O2 + FMNH2 => FMN-N(5)-peroxide (rxn56412)
- O2 + FMNH2 + sulfoquinovose => H2O + FMN + Sulfite + 6-dehydro-D-glucose (rxn56992)